Terpenoid biosynthesis in Penicillium rubens (strain ATCC 28089 / DSM 1075 / NRRL 1951 / Wisconsin 54-1255) (Penicillium chrysogenum)

Class: Secondary metabolite biosynthesis

Member: Conidiogenone synthase, gene PchDS, UniProt B6HFX8, EC 4.2.3.-, 2.5.1.29
  isopentenyl diphosphate + (2E,6E)-farnesyl diphosphate => (2E,6E,10E)-geranylgeranyl diphosphate + diphosphate [RHEA:17653] PMID:30343633
  Cofactors: Mg(2+)
  Evidence for the pathway: experimental (PMID:30343633)
Member: Conidiogenone synthase PchP450, gene PchP450, UniProt B6HFX9, EC 1.-.-.-
  Cofactors: heme
  Location: Membrane; Single-pass membrane protein
  Function: Cytochrome P450 monooxygenase; part of the gene cluster that mediates the biosynthesis of conidiogenone, a diterpene known to induce the conidiation (PubMed:30343633). The bifunctional terpene synthase PrDS converts isopentenyl diphosphate (IPP) and dimethylallyl diphosphate (DMAPP) into deoxyconidiogenol (PubMed:30343633). The C-terminal prenyltransferase (PT) domain of PrDS catalyzes formation of GGPP, whereas the N-terminal terpene cyclase (TC) domain catalyzes the cyclization of GGPP into deoxyconidiogenol (PubMed:30343633). The cytochrome P450 monooxygenase PrP450 then catalyzes two rounds of oxidation to furnish conidiogenone (By similarity).
  Evidence for the pathway: by similarity
Member: Cytochrome P450 monooxygenase adrA, gene adrA, UniProt B6HUQ4, EC 1.-.-.-
  Cofactors: heme
  Location: Membrane; Single-pass membrane protein
  Function: Cytochrome P450 monooxygenase; part of the gene cluster that mediates the biosynthesis of andrastins, meroterpenoid compounds that exhibit inhibitory activity against ras farnesyltransferase, suggesting that they could be promising leads for antitumor agents (Ref.2). The first step of the pathway is the synthesis of 3,5-dimethylorsellinic acid (DMOA) by the polyketide synthase adrD via condensation of one acetyl-CoA starter unit with 3 malonyl-CoA units and 2 methylations (Ref.2). DMAO is then converted to farnesyl-DMAO by the prenyltransferase adrG (Ref.2). The methyltransferase adrK catalyzes the methylation of the carboxyl group of farnesyl-DMAO to farnesyl-DMAO methyl ester which is further converted to epoxyfarnesyl-DMAO methyl ester by the FAD-dependent monooxygenase adrH (Ref.2). The terpene cyclase adrI then catalyzes the carbon skeletal rearrangement to generate the andrastin E, the first compound in the pathway having the andrastin scaffold, with the tetracyclic ring system (Ref.2). The post-cyclization tailoring enzymes adrF, adrE, adrJ, and adrA, are involved in the conversion of andrastin E into andrastin A. The short chain dehydrogenase adrF is responsible for the oxidation of the C-3 a hydroxyl group of andrastin E to yield the corresponding ketone, andrastin D. The ketoreductase adrE stereoselectively reduces the carbonyl moiety to reverse the stereochemistry of the C-3 position to yield andrastin F. The acetyltransferase adrJ is the acetyltransferase that attaches the acetyl group to the C-3 hydroxyl group of andrastin F to yield andrastin C. Finally, the cytochrome P450 monooxygenase adrA catalyzes two sequential oxidation reactions of the C-23 methyl group, to generate the corresponding alcohol andrastin B, and aldehyde andrastin A (Ref.2).
  Evidence for the pathway: experimental
Member: Non-reducing polyketide synthase adrD, gene adrD, UniProt B6HV32, EC 2.3.1.-
  3 malonyl-CoA + acetyl-CoA + 2 S-adenosyl-L-methionine => 3,5-dimethylorsellinate + 2 S-adenosyl-L-homocysteine + 3 CO2 + 4 CoA [RHEA:49628]
  Function: Non-reducing polyketide synthase; part of the gene cluster that mediates the biosynthesis of andrastins, meroterpenoid compounds that exhibit inhibitory activity against ras farnesyltransferase, suggesting that they could be promising leads for antitumor agents (Ref.2). The first step of the pathway is the synthesis of 3,5-dimethylorsellinic acid (DMOA) by the polyketide synthase adrD via condensation of one acetyl-CoA starter unit with 3 malonyl-CoA units and 2 methylations (Ref.2). DMAO is then converted to farnesyl-DMAO by the prenyltransferase adrG (Ref.2). The methyltransferase adrK catalyzes the methylation of the carboxyl group of farnesyl-DMAO to farnesyl-DMAO methyl ester which is further converted to epoxyfarnesyl-DMAO methyl ester by the FAD-dependent monooxygenase adrH (Ref.2). The terpene cyclase adrI then catalyzes the carbon skeletal rearrangement to generate the andrastin E, the first compound in the pathway having the andrastin scaffold, with the tetracyclic ring system (Ref.2). The post-cyclization tailoring enzymes adrF, adrE, adrJ, and adrA, are involved in the conversion of andrastin E into andrastin A. The short chain dehydrogenase adrF is responsible for the oxidation of the C-3 a hydroxyl group of andrastin E to yield the corresponding ketone, andrastin D. The ketoreductase adrE stereoselectively reduces the carbonyl moiety to reverse the stereochemistry of the C-3 position to yield andrastin F. The acetyltransferase adrJ is the acetyltransferase that attaches the acetyl group to the C-3 hydroxyl group of andrastin F to yield andrastin C. Finally, the cytochrome P450 monooxygenase adrA catalyzes two sequential oxidation reactions of the C-23 methyl group, to generate the corresponding alcohol andrastin B, and aldehyde andrastin A (Ref.2).
  Evidence for the pathway: curator inference
Member: Ketoreductase adrE, gene adrE, UniProt B6HV33, EC 1.1.1.-
  Function: Ketoreductase; part of the gene cluster that mediates the biosynthesis of andrastins, meroterpenoid compounds that exhibit inhibitory activity against ras farnesyltransferase, suggesting that they could be promising leads for antitumor agents (Ref.2). The first step of the pathway is the synthesis of 3,5-dimethylorsellinic acid (DMOA) by the polyketide synthase adrD via condensation of one acetyl-CoA starter unit with 3 malonyl-CoA units and 2 methylations (Ref.2). DMAO is then converted to farnesyl-DMAO by the prenyltransferase adrG (Ref.2). The methyltransferase adrK catalyzes the methylation of the carboxyl group of farnesyl-DMAO to farnesyl-DMAO methyl ester which is further converted to epoxyfarnesyl-DMAO methyl ester by the FAD-dependent monooxygenase adrH (Ref.2). The terpene cyclase adrI then catalyzes the carbon skeletal rearrangement to generate the andrastin E, the first compound in the pathway having the andrastin scaffold, with the tetracyclic ring system (Ref.2). The post-cyclization tailoring enzymes adrF, adrE, adrJ, and adrA, are involved in the conversion of andrastin E into andrastin A. The short chain dehydrogenase adrF is responsible for the oxidation of the C-3 a hydroxyl group of andrastin E to yield the corresponding ketone, andrastin D. The ketoreductase adrE stereoselectively reduces the carbonyl moiety to reverse the stereochemistry of the C-3 position to yield andrastin F. The acetyltransferase adrJ is the acetyltransferase that attaches the acetyl group to the C-3 hydroxyl group of andrastin F to yield andrastin C. Finally, the cytochrome P450 monooxygenase adrA catalyzes two sequential oxidation reactions of the C-23 methyl group, to generate the corresponding alcohol andrastin B, and aldehyde andrastin A (Ref.2).
  Evidence for the pathway: experimental
Member: Short chain dehydrogenase adrF, gene adrF, UniProt B6HV34, EC 1.1.1.-
  Function: Short chain dehydrogenase; part of the gene cluster that mediates the biosynthesis of andrastins, meroterpenoid compounds that exhibit inhibitory activity against ras farnesyltransferase, suggesting that they could be promising leads for antitumor agents (Ref.2). The first step of the pathway is the synthesis of 3,5-dimethylorsellinic acid (DMOA) by the polyketide synthase adrD via condensation of one acetyl-CoA starter unit with 3 malonyl-CoA units and 2 methylations (Ref.2). DMAO is then converted to farnesyl-DMAO by the prenyltransferase adrG (Ref.2). The methyltransferase adrK catalyzes the methylation of the carboxyl group of farnesyl-DMAO to farnesyl-DMAO methyl ester which is further converted to epoxyfarnesyl-DMAO methyl ester by the FAD-dependent monooxygenase adrH (Ref.2). The terpene cyclase adrI then catalyzes the carbon skeletal rearrangement to generate the andrastin E, the first compound in the pathway having the andrastin scaffold, with the tetracyclic ring system (Ref.2). The post-cyclization tailoring enzymes adrF, adrE, adrJ, and adrA, are involved in the conversion of andrastin E into andrastin A. The short chain dehydrogenase adrF is responsible for the oxidation of the C-3 a hydroxyl group of andrastin E to yield the corresponding ketone, andrastin D. The ketoreductase adrE stereoselectively reduces the carbonyl moiety to reverse the stereochemistry of the C-3 position to yield andrastin F. The acetyltransferase adrJ is the acetyltransferase that attaches the acetyl group to the C-3 hydroxyl group of andrastin F to yield andrastin C. Finally, the cytochrome P450 monooxygenase adrA catalyzes two sequential oxidation reactions of the C-23 methyl group, to generate the corresponding alcohol andrastin B, and aldehyde andrastin A (Ref.2).
  Evidence for the pathway: experimental
Member: Prenyltransferase adrG, gene adrG, UniProt B6HV35, EC 2.5.1.-
  3,5-dimethylorsellinate + (2E,6E)-farnesyl diphosphate => (3R)-3-farnesyl-6-hydroxy-2,3,5-trimethyl-4-oxocyclohexa-1,5-diene-1-carboxylate + diphosphate + H(+) [RHEA:49632]
  Cofactors: Mg(2+)
  Location: Membrane; Multi-pass membrane protein
  Evidence for the pathway: curator inference
Member: FAD-dependent monooxygenase adrH, gene adrH, UniProt B6HV36, EC 1.-.-.-
  Cofactors: FAD
  Location: Membrane; Single-pass membrane protein
  Function: FAD-dependent monooxygenase; part of the gene cluster that mediates the biosynthesis of andrastins, meroterpenoid compounds that exhibit inhibitory activity against ras farnesyltransferase, suggesting that they could be promising leads for antitumor agents (Ref.2). The first step of the pathway is the synthesis of 3,5-dimethylorsellinic acid (DMOA) by the polyketide synthase adrD via condensation of one acetyl-CoA starter unit with 3 malonyl-CoA units and 2 methylations (Ref.2). DMAO is then converted to farnesyl-DMAO by the prenyltransferase adrG (Ref.2). The methyltransferase adrK catalyzes the methylation of the carboxyl group of farnesyl-DMAO to farnesyl-DMAO methyl ester which is further converted to epoxyfarnesyl-DMAO methyl ester by the FAD-dependent monooxygenase adrH (Ref.2). The terpene cyclase adrI then catalyzes the carbon skeletal rearrangement to generate the andrastin E, the first compound in the pathway having the andrastin scaffold, with the tetracyclic ring system (Ref.2). The post-cyclization tailoring enzymes adrF, adrE, adrJ, and adrA, are involved in the conversion of andrastin E into andrastin A. The short chain dehydrogenase adrF is responsible for the oxidation of the C-3 a hydroxyl group of andrastin E to yield the corresponding ketone, andrastin D. The ketoreductase adrE stereoselectively reduces the carbonyl moiety to reverse the stereochemistry of the C-3 position to yield andrastin F. The acetyltransferase adrJ is the acetyltransferase that attaches the acetyl group to the C-3 hydroxyl group of andrastin F to yield andrastin C. Finally, the cytochrome P450 monooxygenase adrA catalyzes two sequential oxidation reactions of the C-23 methyl group, to generate the corresponding alcohol andrastin B, and aldehyde andrastin A (Ref.2).
  Evidence for the pathway: curator inference
Member: Terpene cyclase adrI, gene adrI, UniProt B6HV37, EC 4.2.3.-
  Location: Membrane; Multi-pass membrane protein
  Function: Terpene cyclase; part of the gene cluster that mediates the biosynthesis of andrastins, meroterpenoid compounds that exhibit inhibitory activity against ras farnesyltransferase, suggesting that they could be promising leads for antitumor agents (Ref.2). The first step of the pathway is the synthesis of 3,5-dimethylorsellinic acid (DMOA) by the polyketide synthase adrD via condensation of one acetyl-CoA starter unit with 3 malonyl-CoA units and 2 methylations (Ref.2). DMAO is then converted to farnesyl-DMAO by the prenyltransferase adrG (Ref.2). The methyltransferase adrK catalyzes the methylation of the carboxyl group of farnesyl-DMAO to farnesyl-DMAO methyl ester which is further converted to epoxyfarnesyl-DMAO methyl ester by the FAD-dependent monooxygenase adrH (Ref.2). The terpene cyclase adrI then catalyzes the carbon skeletal rearrangement to generate the andrastin E, the first compound in the pathway having the andrastin scaffold, with the tetracyclic ring system (Ref.2). The post-cyclization tailoring enzymes adrF, adrE, adrJ, and adrA, are involved in the conversion of andrastin E into andrastin A. The short chain dehydrogenase adrF is responsible for the oxidation of the C-3 a hydroxyl group of andrastin E to yield the corresponding ketone, andrastin D. The ketoreductase adrE stereoselectively reduces the carbonyl moiety to reverse the stereochemistry of the C-3 position to yield andrastin F. The acetyltransferase adrJ is the acetyltransferase that attaches the acetyl group to the C-3 hydroxyl group of andrastin F to yield andrastin C. Finally, the cytochrome P450 monooxygenase adrA catalyzes two sequential oxidation reactions of the C-23 methyl group, to generate the corresponding alcohol andrastin B, and aldehyde andrastin A (Ref.2).
  Evidence for the pathway: experimental
Member: Acetyltransferase adrJ, gene adrJ, UniProt B6HV38, EC 2.3.1.-
  Function: Acetyltransferase; part of the gene cluster that mediates the biosynthesis of andrastins, meroterpenoid compounds that exhibit inhibitory activity against ras farnesyltransferase, suggesting that they could be promising leads for antitumor agents (Ref.2). The first step of the pathway is the synthesis of 3,5-dimethylorsellinic acid (DMOA) by the polyketide synthase adrD via condensation of one acetyl-CoA starter unit with 3 malonyl-CoA units and 2 methylations (Ref.2). DMAO is then converted to farnesyl-DMAO by the prenyltransferase adrG (Ref.2). The methyltransferase adrK catalyzes the methylation of the carboxyl group of farnesyl-DMAO to farnesyl-DMAO methyl ester which is further converted to epoxyfarnesyl-DMAO methyl ester by the FAD-dependent monooxygenase adrH (Ref.2). The terpene cyclase adrI then catalyzes the carbon skeletal rearrangement to generate the andrastin E, the first compound in the pathway having the andrastin scaffold, with the tetracyclic ring system (Ref.2). The post-cyclization tailoring enzymes adrF, adrE, adrJ, and adrA, are involved in the conversion of andrastin E into andrastin A. The short chain dehydrogenase adrF is responsible for the oxidation of the C-3 a hydroxyl group of andrastin E to yield the corresponding ketone, andrastin D. The ketoreductase adrE stereoselectively reduces the carbonyl moiety to reverse the stereochemistry of the C-3 position to yield andrastin F. The acetyltransferase adrJ is the acetyltransferase that attaches the acetyl group to the C-3 hydroxyl group of andrastin F to yield andrastin C. Finally, the cytochrome P450 monooxygenase adrA catalyzes two sequential oxidation reactions of the C-23 methyl group, to generate the corresponding alcohol andrastin B, and aldehyde andrastin A (Ref.2).
  Evidence for the pathway: experimental
Member: Methyltransferase adrK, gene adrK, UniProt B6HV39, EC 2.1.3.-
  Function: Methyltransferase; part of the gene cluster that mediates the biosynthesis of andrastins, meroterpenoid compounds that exhibit inhibitory activity against ras farnesyltransferase, suggesting that they could be promising leads for antitumor agents (Ref.2). The first step of the pathway is the synthesis of 3,5-dimethylorsellinic acid (DMOA) by the polyketide synthase adrD via condensation of one acetyl-CoA starter unit with 3 malonyl-CoA units and 2 methylations (Ref.2). DMAO is then converted to farnesyl-DMAO by the prenyltransferase adrG (Ref.2). The methyltransferase adrK catalyzes the methylation of the carboxyl group of farnesyl-DMAO to farnesyl-DMAO methyl ester which is further converted to epoxyfarnesyl-DMAO methyl ester by the FAD-dependent monooxygenase adrH (Ref.2). The terpene cyclase adrI then catalyzes the carbon skeletal rearrangement to generate the andrastin E, the first compound in the pathway having the andrastin scaffold, with the tetracyclic ring system (Ref.2). The post-cyclization tailoring enzymes adrF, adrE, adrJ, and adrA, are involved in the conversion of andrastin E into andrastin A. The short chain dehydrogenase adrF is responsible for the oxidation of the C-3 a hydroxyl group of andrastin E to yield the corresponding ketone, andrastin D. The ketoreductase adrE stereoselectively reduces the carbonyl moiety to reverse the stereochemistry of the C-3 position to yield andrastin F. The acetyltransferase adrJ is the acetyltransferase that attaches the acetyl group to the C-3 hydroxyl group of andrastin F to yield andrastin C. Finally, the cytochrome P450 monooxygenase adrA catalyzes two sequential oxidation reactions of the C-23 methyl group, to generate the corresponding alcohol andrastin B, and aldehyde andrastin A (Ref.2).
  Evidence for the pathway: curator inference
